Organism: Mus musculus
Source: CORUM 5.0

Subunits:
1. Pcdha7
2. Pcdhgb4

Complex: Pcdha7-Pcdhgb4 complex